SynGO synapse annotation of Adgrl2
Organism: Mus musculus
Type: Gene Ontology causal activity model
Rationale: The localization of a Venus-tagged latrophilin-2 in knock-in mice in Fig. 1D-G shows a dendritic expression in CA1 with a dendrite domain-specific expression in the stratum lacunosum moleculare, where CA1 neurons receive inputs from entorhinal cortex. Fig. 3D,E shows that latrophilin-2 localizes to dendritic spines in this stratum. 1/11/2017 Pim - Based on the known transmembrane topology of the protein, the "integral component of ... membrane" term was chosen. - The resolution of the localization data in Fig.3 is insufficient to claim term 'integral component of postsynaptic membrane (GO:0099055)'. This is concluded from 1) its known role as a TM protein of the plasma membrane (Lphns are cell-adhesion molecules) and 2) the effect of postsynapse specific KD of the protein. Together this makes the selected term very plausible.. Experimental description: Knock-in mice were generated.
Gene products: Adgrl2

Annotated activities:
1. activity of Adgrl2 [PMID 28972101]
   occurs in: postsynaptic membrane (part of glutamatergic synapse (part of hippocampal formation)) [PMID 28972101]